An enzyme

Reaction
* (1) a 1-gamma-linolenoyl-2-acyl-[glycerolipid] + 2 reduced ferredoxin [iron-sulfur] cluster + O2 + 2 H+ = a 1-stearidonoyl-2-acyl-[glycerolipid] + 2 oxidized ferredoxin [iron-sulfur] cluster + 2 H2O
* (2) a 1-linoleoyl-2-acyl-[glycerolipid] + 2 reduced ferredoxin [iron-sulfur] cluster + O2 + 2 H+ = a 1-alpha-linolenoyl-2-acyl-[glycerolipid] + 2 oxidized ferredoxin [iron-sulfur] cluster + 2 H2O

Substrates
* 1-gamma-linolenoyl-2-acyl-[glycerolipid]; reduced ferredoxin [iron-sulfur] cluster; O2; H+; 1-linoleoyl-2-acyl-[glycerolipid]

Products
* 1-stearidonoyl-2-acyl-[glycerolipid]; oxidized ferredoxin [iron-sulfur] cluster; H2O; 1-alpha-linolenoyl-2-acyl-[glycerolipid]

The enzyme described above: sn-1 acyl-lipid omega-3 desaturase (ferredoxin)
EC 1.14.19.36
Class: Oxidoreductases > Acting on paired donors, with incorporation or reduction of molecular oxygen > With oxidation of a pair of donors resulting in the reduction of O2 to two molecules of water
Systematic name: 1-gamma-linolenoyl-2-acyl-[glycerolipid],ferredoxin:oxygen oxidoreductase (15,16 cis-dehydrogenating)
Also called: desB (gene name)

Comment
* The enzyme, characterized from cyanobacteria, introduces a cis double bond at carbon 15 of linoleoyl and gamma-linolenoyl groups attached to the sn-1 position of glycerolipids. The enzyme is an omega desaturase, and determines the location of the double bond by counting three carbons from the methyl end of the fatty acid. It is nonspecific with respect to the polar head group of the glycerolipid. cf. EC 1.14.19.35, sn-2 acyl-lipid omega-3 desaturase (ferredoxin).

Orthologs
* acyl-lipid omega-3 desaturase (FAD3, FAD7, K10257): Arabidopsis FAD3, FAD7, FAD8

History
* EC 1.14.19.36 created 2015

References
* Sakamoto T et al. Cloning of omega 3 desaturase from cyanobacteria and its use in altering the degree of membrane-lipid unsaturation. Plant Mol Biol 26:249-63 (1994) PMID:7524725
